Acetylshikonin Induces Apoptosis in Human Colorectal Cancer HCT-15 and LoVo Cells via Nuclear Translocation of FOXO3 and ROS Level Elevation
Acetylshikonin Induces Apoptosis in Human Colorectal Cancer HCT-15 and LoVo Cells via Nuclear Translocation of FOXO3 and ROS Level Elevation. Heui Min Lim, et al. Oxid Med Cell Longev. 2021;2021:6647107. PMC8057882, F10

Schematic representation of the acetylshikonin-mediated apoptosis signaling pathway.

Possible Homo sapiens genes, matched automatically to the figure's text: FOXO3, H2AX, BAX
